Organism: Arabidopsis thaliana
Source: AraCyc 15.0

Reaction steps:
1. (3S)-2,3-epoxy-2,3-dihydrosqualene => thalianol (EC 5.4.99.31)
   enzyme: thalianol synthase, encoded by THAS1 (AT5G48010.2); evidence: experimental, PMID 15125655, 18356490
2. thalianol + oxygen + NAD(P)H => a thalian-diol + NAD(P)+ + H2O (EC 1.14.13)
   enzyme: thalianol hydroxylase, encoded by AT1G65670.1, AT3G30290.1, AT3G44970.1, AT1G12740.2, AT1G55940.2, AT1G78490.1, AT4G15310.1, AT4G15300.1, AT4G15396.1, AT4G15393.2; evidence: computational
   enzyme: thalianol hydroxylase, encoded by THAH (AT5G48000.1); located in endoplasmic reticulum; evidence: experimental, PMID 18356490
3. a thalian-diol + NAD(P)H + oxygen + H+ => a desaturated thalian-diol + NAD(P)+ + 2 H2O (EC 1.14.21)
   enzyme: thalian-diol desaturase, encoded by AT4G15350.1, AT1G50520.1, AT3G20940.1, AT3G20950.1, AT3G20130.1, AT2G27010.1, AT4G15360.1, AT3G20100.1, AT3G20080.1, AT2G14100.1, AT3G20935.1, AT2G05180.1, AT3G20090.2, AT3G20960.2, AT4G15380.1, AT1G50560.1, AT1G28430.1, AT3G32047.1, AT4G15330.1, AT3G20140.1, AT3G20110.1, AT2G27000.1, AT5G42580.1, AT3G20120.4; evidence: computational
   enzyme: thalian-diol desaturase, encoded by THAD (AT5G47990.1); located in endoplasmic reticulum; evidence: experimental, PMID 18356490

Genes (37): THAS1, CYP702A1, CYP702A8, AT3G44970, CYP87A2, CYP708A1, CYP708A2, CYP708A3, CYP702A3, CYP702A2, CYP702A6, CYP702A5, CYP705A2, CYP705A27, CYP705A30, CYP705A32, CYP705A22, CYP705A9, CYP705A3, CYP705A19, CYP705A15, CYP705A13, CYP705A28, CYP705A6, CYP705A18, CYP705A33, CYP705A4, CYP705A25, CYP705A24, AT3G32047, CYP705A1, CYP705A23, CYP705A20, CYP705A8, CYP705A12, CYP705A5, CYP705A21

Pathway name: thalianol and derivatives biosynthesis

Identifier: PWY-5992
Pathway class: Triterpenoid Biosynthesis
Linked pathways: (3S)-2,3-epoxy-2,3-dihydrosqualene -> epoxysqualene biosynthesis
Evidence: experimental
References: PMID 18356490

Summary:
Triterpene compounds are plant secondary metabolites that are often involved in plant defense and may also have beneficial effects when ingested by humans. They arise from numerous different cyclizations of 2,3-oxidosqualene catalyzed by various oxidosqualene cyclases (OSCs) [PMID 16581287, 17446857, 10536024]. Attempts to determine the functional specificity of members of the OSC family of enzymes in Arabidopsis led to the discovery that THAS produces thalianol when expressed in yeast [PMID 15208422]. Later studies with plants confirmed that this metabolite is present at low levels in Arabidopsis roots, and that THAS is required for its synthesis [PMID 18356490]. Characterization of plants with mutations in the two adjacent genes coding for enzymes from Brassicaceae-specific families of P450 proteins demonstrate that THAH and THAD further modify thalianol. Like the avenacin gene cluster found in oats, this set of three genes forms another operon-like group of metabolically-related enzymes [PMID 18356490]. 

The functional importance of this pathway is still under investigation. The three thalianol-related metabolites can be identified in Arabidopsis roots and an accumulation of thalianol and thalian-diol can increase root growth [PMID 18356490]. But, despite the expected role for triterpenes in plant defense, roots of thas, thad, and thah mutants do not appear more susceptible to a few strains of bacterial and plant pathogens that have been tested [PMID 18356490]. In addition, over-expression of THAS and THAD, leading to the ectopic production of thalianol and thalian-diol in aerial tissues can cause stunted plant growth [PMID 18356490]. Further work should help clarify the biological role of thalianol and its derivatives in Arabidopsis thaliana and related species.
